Effect of selecting different subsets of CpG sites in the “TNF signaling pathway”
PiiL: visualization of DNA methylation and gene expression data in gene pathways. Behrooz Torabi Moghadam, et al. BMC Genomics. 2017;18:571. PMC5541427, F5

Effect of selecting different subsets of CpG sites in the “TNF signaling pathway”. Genes colored in gray do not contain any passing CpG sites. Filtering criteria are: (a) all CpG sites; (b) sites located at upstream or in the UTR5 of a gene; (c) sites with a standard deviation >0.2; (d) sites identified by Saguaro; (e) Gene expression; (f) sites with a high inverse correlation between methylation and expression. For each gene, the three boxes are colored according to average methylation (a-d and f) or median expression (e)

Candidate Homo sapiens genes, from OCR of the figure and alias matching: CFLAR, TRA, MAPT, JUN, CLPS, BAGE, ITCH, AN, CPE, AGA
